Candidate Homo sapiens genes, from OCR of the figure and alias matching: HK2, GLS, IDH1, LDHA

Caption: Cellular metabolism and immunoregulatory signaling pathways. Glucose enters the cell through GLUT1. Glucose is phosphorylated to G6P by HK2 and enters the glycolytic pathway. The glycolytic products F6P and G3P are further metabolized to generate pyruvate. Pyruvate can be converted to lactate by LDHA or enter the TCA cycle under aerobic conditions. G6P enters the PPP to generate Ru5P and R5P (ribulose-5-phosphate) and NADPH (reduced nicotinamide adenine dinucleotide phosphate). G6P can enter PPP to produce Ru5P and R5P, and at the same time produce NADPH for antioxidant and biosynthesis. α-KG is a key intermediate in the TCA cycle and participates in energy metabolism and biosynthesis. Glutamine is converted to glutamate by GLS, which is further metabolized to α-KG and enters the TCA cycle. Growth factor activates the PI3K-AKT-mTOR signaling pathway to promote cell growth, proliferation, and metabolism. HIF-1α regulates the expression of LDHA and PKM2, enhances lactate production and metabolic reprogramming. IL-10 is an anti-inflammatory cytokine that inhibits inflammatory responses
Paper: Advances in tumor-associated macrophage-mediated chemotherapeutic resistance in glioma. Xuebo Liu, et al. Front Cell Dev Biol. 2025;13(NA). PMC12511076, F4
Pathway figure: Cellular metabolism and immunoregulatory signaling pathways
